Zinc
Bos taurus, Comparative Toxicogenomics Database, MeSH D015032

Zinc binds to protein:
- DDAH1 (PMID 16698551)
- HAPLN1 (PMID 7639523)

Zinc results in increased activity of protein:
- IMPA1 (PMID 17112654)
- SOD1 (PMID 16804677)

Zinc results in increased expression of mRNA:
- MTF1 (PMID 25105504)

Zinc results in increased expression of protein:
- MTF1 (PMID 25105504)

Interactions in context:
- Zinc binds to and affects the folding of DMAC2L protein (PMID 16579955)
- Cadmium promotes the reaction [Zinc results in increased expression of MTF1 protein] (PMID 25105504)
- Zinc promotes the reaction [Cadmium results in increased expression of MTF1 mRNA] (PMID 25105504)
- Zinc inhibits the reaction [PON1 protein results in increased metabolism of Paraoxon] (PMID 24563030)
- [Copper co-treated with Zinc] binds to and results in increased activity of SOD1 protein (PMID 17070914)

Effects on cell and tissue processes:
- Zinc inhibits the reaction [Cadmium results in increased apoptotic process], in Kidney, Cell Line (PMID 25105504)
- Zinc affects cadmium ion transport, in Kidney, Cell Line, Intracellular Space (PMID 25105504)
- [Zinc affects cadmium ion transport] which results in decreased abundance of Cadmium, in Kidney, Cell Line, Intracellular Space (PMID 25105504)
- Zinc inhibits the reaction [Cadmium results in increased mitochondrial depolarization], in Kidney, Cell Line, Mitochondria (PMID 25105504)
- Zinc affects positive regulation of male gonad development, in Genitalia, Male (PMID 24897786)
- Zinc inhibits the reaction [[Cadmium affects reactive oxygen species metabolic process] which results in increased abundance of Reactive Oxygen Species], in Kidney, Cell Line (PMID 25105504)
